Pathway: S-adenosyl-L-methionine biosynthesis
Organism: Methanosphaera stadtmanae (strain ATCC 43021 / DSM 3091 / JCM 11832 / MCB-3)

Class: Amino-acid biosynthesis

Member: 5'-deoxyadenosine deaminase, gene dadD (Msp_0200), UniProt Q2NHL6, EC 3.5.4.41, 3.5.4.31, 3.5.4.4, 3.5.4.28
  5'-deoxyadenosine + H2O + H(+) => 5'-deoxyinosine + NH4(+) [RHEA:42892]
  S-adenosyl-L-homocysteine + H2O + H(+) => S-inosyl-L-homocysteine + NH4(+) [RHEA:20716]
  S-methyl-5'-thioadenosine + H2O + H(+) => S-methyl-5'-thioinosine + NH4(+) [RHEA:25025]
  adenosine + H2O + H(+) => inosine + NH4(+) [RHEA:24408]
  Cofactors: Zn(2+)
  Evidence for the pathway: by sequence model

Sub-pathway: S-adenosyl-L-methionine from L-methionine
Step 1 of 1: S-adenosylmethionine synthase, gene mat (Msp_1470), UniProt Q2NEB3, EC 2.5.1.6
  L-methionine + ATP + H2O = S-adenosyl-L-methionine + phosphate + diphosphate [RHEA:21080]
  Cofactors: Mg(2+)
  Function: Catalyzes the formation of S-adenosylmethionine from methionine and ATP.
  Evidence for the pathway: by sequence model
